Possible Homo sapiens genes, matched automatically to the figure's text: HMGCS1, HMGCR, LDLR, FASN
Possible Mus musculus genes, matched automatically to the figure's text: Hmgcs1, Hmgcr, Ldlr, Fasn

Caption: The mevalonate pathway and the SREBPs-mediated feedback response. SREBP: Sterol regulatory element-binding protein; LDL: Low density lipoprotein; LDLR: Low density lipoprotein receptor; HMGCR: 3-hydroxy-3-methylglutaryl coenzyme A reductase.
Paper: Statin as a therapeutic agent in gastroenterological cancer. Norio Uemura, et al. World J Gastrointest Oncol. 2022 Jan 15;14(1):110-123. PMC8790423, F1
Pathway figure: Statin as a therapeutic agent in gastroenterological cancer
